PIWIL1 (piwi-like 1 (Drosophila))
Signalling relations curated in SPIKE. Organism: Homo sapiens.

- Interacts with: DICER1 [PMID 14749716]